Reaction: H+ + NADPH + 11-Deoxycorticosterone <-> NADP+ + 3alpha,21-Dihydroxypregn-4-ene-20-one (SABIO-RK)

Mus musculus: 3(or 17)alpha-hydroxysteroid dehydrogenase (EC 1.1.1.209), Akr1c21 (Q91WR5). Source: Characterization of two isoforms of mouse 3(17)alpha-hydroxysteroid dehydrogenases of the aldo-keto reductase family (PMID 15577209).
  NADPH + 11-Deoxycorticosterone + H+ => NADP+ + 3alpha,21-Dihydroxypregn-4-ene-20-one; tissue kidney; rate law Michaelis-Menten; recombinant; pH 7, 25 °C; kcat/Km(11-Deoxycorticosterone) 5000 M^-1 s^-1, Km(11-Deoxycorticosterone) 1.5e-06 M, kcat 0.008333 s^-1, concentration(NADPH) 0.0001 M
  NADPH + 11-Deoxycorticosterone + H+ => NADP+ + 3alpha,21-Dihydroxypregn-4-ene-20-one; tissue kidney; rate law Michaelis-Menten; recombinant; pH 7, 25 °C; kcat/Km(11-Deoxycorticosterone) 8333 M^-1 s^-1, concentration(NADPH) 0.0001 M, Km(11-Deoxycorticosterone) 2e-06 M, kcat 0.01667 s^-1